Curated chemical-gene interactions, Comparative Toxicogenomics Database
Organism: Ctenopharyngodon idella

Interactions in context:
- the compound inhibits the reaction [Diethylhexyl Phthalate results in increased expression of BAX protein] (PMID 36368504)
- the compound inhibits the reaction [Diethylhexyl Phthalate results in decreased expression of BCL2 mRNA] (PMID 36368504)
- the compound inhibits the reaction [Diethylhexyl Phthalate results in decreased expression of BCL2 protein] (PMID 36368504)
- the compound inhibits the reaction [Diethylhexyl Phthalate results in increased expression of CASP1 mRNA] (PMID 37573970)
- the compound inhibits the reaction [Diethylhexyl Phthalate results in increased expression of CASP1 protein] (PMID 37573970)
- the compound inhibits the reaction [Diethylhexyl Phthalate results in increased expression of CASP3 mRNA] (PMID 36368504)
- the compound inhibits the reaction [Diethylhexyl Phthalate results in increased expression of CASP3 protein] (PMID 36368504)
- the compound inhibits the reaction [Diethylhexyl Phthalate results in decreased expression of CASP8 protein] (PMID 37573970)
- the compound inhibits the reaction [Diethylhexyl Phthalate results in decreased activity of CAT protein] (PMID 36368504)
- the compound inhibits the reaction [Diethylhexyl Phthalate results in increased expression of GSDMD mRNA] (PMID 37573970)
- the compound inhibits the reaction [Diethylhexyl Phthalate results in increased expression of GSDMD protein] (PMID 37573970)
- the compound inhibits the reaction [Diethylhexyl Phthalate results in decreased expression of HAMP mRNA] (PMID 37573970)
- the compound inhibits the reaction [Diethylhexyl Phthalate results in decreased expression of HMOX1 protein] (PMID 36368504)
- the compound inhibits the reaction [Diethylhexyl Phthalate results in decreased expression of IL10 mRNA] (PMID 37573970)
- the compound inhibits the reaction [Diethylhexyl Phthalate results in increased expression of IL18 mRNA] (PMID 37573970)
- the compound inhibits the reaction [Diethylhexyl Phthalate results in increased expression of IL18 protein] (PMID 37573970)
- the compound inhibits the reaction [Diethylhexyl Phthalate results in increased expression of IL1B mRNA] (PMID 37573970)
- the compound inhibits the reaction [Diethylhexyl Phthalate results in increased expression of IL1B protein] (PMID 37573970)
- the compound inhibits the reaction [Diethylhexyl Phthalate results in decreased expression of IL2 mRNA] (PMID 37573970)
- the compound inhibits the reaction [Diethylhexyl Phthalate results in increased expression of IL6 mRNA] (PMID 37573970)
- the compound inhibits the reaction [Diethylhexyl Phthalate results in increased expression of KEAP1 protein] (PMID 36368504)
- the compound inhibits the reaction [Diethylhexyl Phthalate results in decreased expression of LEAP2 mRNA] (PMID 37573970)
- the compound inhibits the reaction [Diethylhexyl Phthalate results in increased phosphorylation of MAPK1 protein] (PMID 36368504)
- the compound inhibits the reaction [Diethylhexyl Phthalate results in increased phosphorylation of MAPK3 protein] (PMID 36368504)
- the compound inhibits the reaction [Diethylhexyl Phthalate results in increased phosphorylation of MAPK8 protein] (PMID 36368504)
- the compound inhibits the reaction [Diethylhexyl Phthalate results in increased expression of MLKL protein] (PMID 37573970)
- the compound inhibits the reaction [Diethylhexyl Phthalate results in increased expression of MYD88 mRNA] (PMID 37573970)
- the compound inhibits the reaction [Diethylhexyl Phthalate results in increased expression of MYD88 protein] (PMID 37573970)
- the compound inhibits the reaction [Diethylhexyl Phthalate affects the localization of NFE2L2 protein] (PMID 36368504)
- the compound inhibits the reaction [Diethylhexyl Phthalate results in increased expression of NKRF protein] (PMID 37573970)
- the compound inhibits the reaction [Diethylhexyl Phthalate results in increased expression of NLRP3 mRNA] (PMID 37573970)
- the compound inhibits the reaction [Diethylhexyl Phthalate results in increased expression of NLRP3 protein] (PMID 37573970)
- the compound inhibits the reaction [Diethylhexyl Phthalate results in increased expression of PYCARD mRNA] (PMID 37573970)
- the compound inhibits the reaction [Diethylhexyl Phthalate results in increased expression of PYCARD protein] (PMID 37573970)
- the compound inhibits the reaction [Diethylhexyl Phthalate results in increased expression of RIPK1 protein] (PMID 37573970)
- the compound inhibits the reaction [Diethylhexyl Phthalate results in increased expression of RIPK3 protein] (PMID 37573970)
- the compound inhibits the reaction [Diethylhexyl Phthalate results in increased expression of TLR4 mRNA] (PMID 37573970)
- the compound inhibits the reaction [Diethylhexyl Phthalate results in increased expression of TLR4 protein] (PMID 37573970)
- the compound inhibits the reaction [Diethylhexyl Phthalate results in increased expression of TNF mRNA] (PMID 37573970)

Effects on cell and tissue processes:
- the compound inhibits the reaction [Diethylhexyl Phthalate results in increased apoptotic process], in Hepatocytes, Cell Line (PMID 36368504)
- the compound inhibits the reaction [Diethylhexyl Phthalate results in decreased cellular metabolic process], in Hepatocytes, Cell Line (PMID 36368504)
- the compound inhibits the reaction [Diethylhexyl Phthalate results in decreased glutathione peroxidase activity], in Hepatocytes, Cell Line (PMID 36368504)
- the compound inhibits the reaction [Diethylhexyl Phthalate results in increased lactate dehydrogenase activity], in Hepatocytes, Cell Line (PMID 37573970)
- the compound inhibits the reaction [[Diethylhexyl Phthalate results in increased lipid oxidation] which results in increased abundance of Malondialdehyde], in Hepatocytes, Cell Line (PMID 36368504)
- the compound inhibits the reaction [Diethylhexyl Phthalate results in increased necroptotic process], in Hepatocytes, Cell Line (PMID 37573970)
- the compound inhibits the reaction [[Diethylhexyl Phthalate affects protein import into nucleus] which results in decreased import of NFE2L2 protein], in Hepatocytes, Cell Line (PMID 36368504)
- the compound inhibits the reaction [[Diethylhexyl Phthalate results in increased reactive oxygen species metabolic process] which results in increased abundance of Reactive Oxygen Species], in Hepatocytes, Cell Line (PMID 36368504, 37573970)
- the compound inhibits the reaction [Diethylhexyl Phthalate results in decreased superoxide dismutase activity], in Hepatocytes, Cell Line (PMID 36368504)

Compound: evodiamine (MeSH C049639)
